Glucagon-like peptide 1 receptor (GLP1R, UniProt P43220)

Organism: Homo sapiens

Reactions it takes part in
[Glucagon-like peptide 1 receptor:Guanosine triphosphate:Gαq:Gβγ] => [Guanosine triphosphate:Gαq] + Gβγ + Glucagon-like peptide 1 receptor

Regulation
Glucagon-like peptide 1 activates (+) Glucagon-like peptide 1 receptor
Glucagon-like peptide 1 receptor activates (+) [Glucagon-like peptide 1 receptor:Adenylate Cyclase ]
Glucagon-like peptide 1 activates (+) [Glucagon-like peptide 1 receptor:Guanosine triphosphate:Gαq:Gβγ]

Function
G-protein coupled receptor for glucagon-like peptide 1 (GLP-1) (PubMed:8405712, PubMed:8216285, PubMed:7517895, PubMed:19861722, PubMed:26308095, PubMed:27196125, PubMed:28514449). Ligand binding triggers activation of a signaling cascade that leads to the activation of adenylyl cyclase and increased intracellular cAMP levels (PubMed:8405712, PubMed:8216285, PubMed:7517895, PubMed:19861722, PubMed:26308095, PubMed:27196125, PubMed:28514449). Plays a role in regulating insulin secretion in response to GLP-1 (By similarity).